SynGO synapse annotation of Ngfr
GO-CAM causal activity model. Organism: Rattus norvegicus.
Rationale: Figure 5 illustrates the presence of this receptor in the neuromuscular synapse. A high co-localization between the syntaxin, used as nerve terminal marker, and p75NTR indicates likelihood of nerve terminal localization (Fig. 5A).. Experimental description: Experiments were performed on the Levator auris longus (LAL) muscle of adult Sprague-Dawley rats (30-40 days post-natal; Criffa, Barcelona, Spain).

Annotated activities:
1. activity of Ngfr [PMID 20433604]
   occurs in: presynaptic membrane (part of neuromuscular junction) [PMID 20433604]

Gene products: Ngfr